Reaction: Cytoplasmic O antigen group O:2 partial repeat unit (1) on undecaprenyl diphosphate carrier (MNXM1094349) + GDP-alpha-D-mannose (MNXM1104188) = Periplasmic O antigen group O:1 3 19 repeat unit on undecaprenyl diphosphate carrier (MNXM1094350) + GDP (MNXM1103285)
Not balanced or not checked.

The same reaction in each source database:
- BiGG: GDP C10H12N5O11P2 + H+ + Periplasmic O antigen group O:1 3 19 repeat unit on undecaprenyl diphosphate carrier = GDP-D-mannose + Cytoplasmic O antigen group O:2 partial repeat unit (1) on undecaprenyl diphosphate carrier

Names: Mannosyltransferase rmn(a1-4)man

Source identifiers: BiGG GTRMN14MANAB
MetaNetX MNXR157977
